Pathway: 5,6,7,8-tetrahydromethanopterin biosynthesis
Organism: Methanococcus maripaludis (strain C6 / ATCC BAA-1332)

Class: Cofactor biosynthesis

Member: GTP cyclohydrolase MptA, gene mptA (MmarC6_0915), UniProt A9A8Q7, EC 3.5.4.39
  GTP + H2O = 7,8-dihydroneopterin 2',3'-cyclic phosphate + formate + diphosphate + H(+) [RHEA:25860]
  Cofactors: Fe(2+)
  Function: Converts GTP to 7,8-dihydro-D-neopterin 2',3'-cyclic phosphate, the first intermediate in the biosynthesis of coenzyme methanopterin.
  Evidence for the pathway: by sequence model
